EC 2.3.1.54: formate C-acetyltransferase (BRENDA) (part 1 of 3)
Synonyms: AF_1449, formate acetyltransferase, PFL, Pfl1, PflB, phosphotransferase system enzyme I, pyruvate formate lyase, pyruvate formate-lyase, pyruvate-formate lyase, pyruvate:formate lyase, pyruvic formate-lyase
BRENDA pathways: ethanol fermentation; threonine metabolism
KEGG pathways: Butanoate metabolism; Microbial metabolism in diverse environments; Propanoate metabolism; Pyruvate metabolism
MetaCyc pathways: (S)-lactate fermentation to propanoate, acetate and hydrogen; L-threonine degradation I; mixed acid fermentation; pyruvate fermentation to acetate IV; pyruvate fermentation to ethanol I; reductive monocarboxylic acid cycle; superpathway of fermentation (Chlamydomonas reinhardtii)

Protein:
- Clostridium kluyveri, Clostridium sp., Enterococcus faecalis, Escherichia coli, no activity in Clostridium pasteurianum, Streptococcus mutans, Veillonella parvula, Clostridium butyricum, Lactobacillus delbrueckii subsp. bulgaricus, Haemophilus influenzae, Pasteurella multocida, Salmonella enterica subsp. enterica serovar Typhimurium, Tequatrovirus T4, Vibrio cholerae serotype O1, Yersinia pestis, Clostridium pasteurianum, Lactococcus lactis, Piromyces sp. E2, Escherichia coli JM109, Escherichia coli str. K-12 substr. MG1655, Staphylococcus aureus, Staphylococcus aureus KACC10768, Staphylococcus aureus NCCP10862 [Weidner 1996, Kulzer 1998, Conradt 1984, Thauer 1972, Wood 1972, Knappe 1975, Takahashi 1982, Ulissi-DeMario 1991, Wagner 1992, Knappe 1993, Kaiser 1994, Broderick 1997, Himo 1998, Asanuma 2000, Wagner 2001, Zhang 2001, Asanuma 2002, Melchiorsen 2002, Hasona 2004, Plaga 2000, De Lucas 2003, Boxma 2004, Takahashi-Abbe 2003, Yang 2007, Lucas 2005]
- further papers [Utrilla 2009, Leibig 2011, Zelcbuch 2016, Kim 2019, Byer 2018]
- ATCC 13419; Streptococcus salivarius [Weidner 1996]
- ATCC 14823; Clostridium beijerinckii [Thauer 1972]
- ATCC 19398; Clostridium butyricum [Thauer 1972, Wood 1972]
- ATCC 6013; no activity in Clostridium pasteurianum [Thauer 1972]
- DSM20066; Streptococcus sanguinis, Streptococcus sanguinis DSM 20066 [Weidner 1996]
- DSM525; Clostridium pasteurianum DSM 525 [Weidner 1996]
- DSM552; Clostridium butyricum, Clostridium butyricum DSM 552 [Weidner 1996]
- JC2; Streptococcus mutans, Streptococcus mutans JC2 [Takahashi 1982]
- K12; Escherichia coli [R๖del 1988, Knappe 1974, Knappe 1975]
- K12; ATCC 10798; Escherichia coli [Conradt 1984, Asanuma 2000]
- a hyperthermophile, gene pfl2; Archaeoglobus fulgidus [Lehtioe 2006]
- formerly designated Streptococcus cremoris; formerly designated Streptococcus lactis; Lactococcus lactis [Asanuma 2000]
- formerly designated Streptococcus lactis; Lactococcus lactis [Takahashi 1982]
- gene pfl; Escherichia coli [Nnyepi 2007]
- gene pfl, strain 27405; Acetivibrio thermocellus [Sparling 2006]
- gene pflB; Shewanella oneidensis, Shewanella oneidensis MR-1 / ATCC 700550, Enterococcus faecalis, Enterococcus faecalis W11 [Meshulam-Simon 2007, Doi 2014]
- previously Streptococcus faecalis; Enterococcus faecalis [Thauer 1972, Wood 1972, Knappe 1975, Takahashi 1982]
- slightly aerobic and anaerobic growth, and intraperitoneal infection or nasal infection of female MFI mice; Streptococcus pneumoniae D39 [Yesilkaya 2009]
- subsp. cremoris, MG1363; Lactococcus lactis [Melchiorsen 2002]
- wild-type JB1; Streptococcus equinus [Asanuma 2000]
- wild-type and arcA-/- strains, MG1655, MG1655, MG1655, and MG1655, gene pfl; Escherichia coli [Zhu 2007]
- wild-type and mutant strains, anaerobic growth conditions; Escherichia coli str. K-12 substr. W3110 [Wang 2010]
- A0A0H2ZQE4; Streptococcus pneumoniae [Al-Bayati 2017]
- AF_1449 (O28823); Archaeoglobus fulgidus [Khelifi 2014]
- pfl (O66391) (wild-type JB1; pfl (O66391): wild-type JB1 pfl, GenBank nucleotide sequence accession number); Streptococcus equinus [Asanuma 2002]
- PFL (P37836) (strain CC-125 and cell wall-less strain CC-277); Chlamydomonas reinhardtii [Hemschemeier 2008]
- pfl (Q1RS83); Chlamydomonas reinhardtii [Atteia 2006]
- pfl (Q46266) (DSM525; pfl (Q46266): DSM525, nucleotide sequence accession number, GenBank and EMBL); Clostridium pasteurianum [Weidner 1996]
- pfl (Q5M2Y4) (gene pfl); Streptococcus thermophilus, Streptococcus thermophilus LMG18311 [Derzelle 2005]
- pflB (P09373); Escherichia coli [Becker 2002, Lehtioe 2002, Condic-Jurkic 2008, Zhang 2015b, Crain 2014, Hanzevacki 2019a, Hanzevacki 2019b]
- pflB (P09373) (gene pflB); Escherichia coli [Crain 2013, Zhang 2015a, Doberenz 2014]
- pflB (P09373) (pflB (P09373): PFL wild-type, structure factor amplitude and model coordinate, Protein Data Bank accession code); Escherichia coli [Becker 1999]
- pflB (P09373) (pflB (P09373): PFL, SwissProt accession number); Escherichia coli [Wagner 2001]
- Q6RFH7; Neocallimastix frontalis [Gelius-Dietrich 2004]
- Tsac_0628 (I3VT07) (gene pfl or Tsac_0628); Thermoanaerobacterium saccharolyticum, Thermoanaerobacterium saccharolyticum DSM 8691 [Zhou 2015]

Reaction and mechanism:
- acetyl-CoA + formate = CoA + pyruvate (active site structure includes an active site tunnel, substrate binding at Asp447 at the protein surface); Archaeoglobus fulgidus [Lehtioe 2006]
- acetyl-CoA + formate = CoA + pyruvate (catalytic mechanism involving residues Gly734, Cys418 and Cys419, transition state, modeling, overview); Escherichia coli [Lucas 2005]
- acetyl-CoA + formate = CoA + pyruvate (modelling study proposes a four-step mechanism. The reaction is initiated by H transfer from C418 via C410 to the glycyl radical G734. H transfer from C419 to G734 is the rate-limiting process); Escherichia coli [De Lucas 2003]
- acetyl-CoA + formate = CoA + pyruvate (part of a bacterial-type mixed-acid fermentation in combination with alcohol dehydrogenase E); Piromyces sp. E2 [Boxma 2004]
- acetyl-CoA + formate = CoA + pyruvate (reaction via glycyl radical); Escherichia coli [Zhu 2007]
- acetyl-CoA + formate = CoA + pyruvate (the reaction mechanism proceeds via generation of a catalytically essential glycyl radical at Gly734); Escherichia coli [Nnyepi 2007]

Natural substrates and products:
- The product of yfiD gene is similar to pyruvate formate-lyase activase and it has been reported to activate PFL by replacing the glycyl radical domain, overview, the YfiD protein contributes to the pyruvate formate-lyase flux in the Escherichia coli arcA mutant strain, but not in the wild-type strain; Escherichia coli [Zhu 2007]
- analysis of the cytosolic proteome involving the enzyme, proteome profile; Streptococcus thermophilus, Streptococcus thermophilus LMG18311 [Derzelle 2005]
- hydrogen is formed from pyruvate by multiple parallel pathways, one pathway involves formate as an intermediate, pyruvate-formate lyase, and formate-hydrogen lyase, comprised of HydA hydrogenase and formate dehydrogenase, and a formate-independent pathway involving pyruvate dehydrogenase, the expression of pflB paralleled the expression of hydA and hyaB; Shewanella oneidensis, Shewanella oneidensis MR-1 / ATCC 700550 [Meshulam-Simon 2007]
- pyruvate formate-lyase interacts directly with the formate channel FocA to regulate formate translocation, molecular modeling of the FocA-PflB complex, the N-terminus of FocA is important for interaction with enzyme PflB; Escherichia coli [Doberenz 2014]
- acetyl-CoA + formate -> CoA + pyruvate; Thermoanaerobacterium saccharolyticum, Thermoanaerobacterium saccharolyticum DSM 8691, Enterococcus faecalis, Enterococcus faecalis W11, Escherichia coli [Zhou 2015, Doi 2014, Doberenz 2014]
- acetyl-CoA + formate <=> CoA + pyruvate; Escherichia coli, Staphylococcus aureus, Staphylococcus aureus NCCP10862, Staphylococcus aureus KACC10768 [Crain 2013, Zelcbuch 2016, Hanzevacki 2019a, Hanzevacki 2019b, Kim 2019, Byer 2018]
- acetyl-CoA + formate <=> pyruvate + CoA; Escherichia coli [Knappe 1974]
- CoA + pyruvate -> acetyl-CoA + formate; Escherichia coli, Escherichia coli JM109, Acetivibrio thermocellus, Acetivibrio thermocellus 27405, Archaeoglobus fulgidus, Chlamydomonas reinhardtii, Streptococcus pneumoniae [Nnyepi 2007, Yang 2007, Zhu 2007, Sparling 2006, Lucas 2005, Lehtioe 2006, Hemschemeier 2008, Condic-Jurkic 2008, Zhang 2015b, Al-Bayati 2017]
- CoA + pyruvate -> acetyl-CoA + formate (anaerobic growth under nitrogen, 37°C, pH 7.0, extract enzyme reactions measured at room temperature); Escherichia coli str. K-12 substr. W3110 [Wang 2010]
- CoA + pyruvate -> acetyl-CoA + formate (formate is an important methyl group donor for anabolic pathway through the formation of folate derivates, formate supply improves Streptococcus thermophilus growth in milk); Streptococcus thermophilus, Streptococcus thermophilus LMG18311 [Derzelle 2005]
- CoA + pyruvate -> acetyl-CoA + formate (metabolic regulation and networking, overview); Shewanella oneidensis, Shewanella oneidensis MR-1 / ATCC 700550 [Meshulam-Simon 2007]
- CoA + pyruvate -> acetyl-CoA + formate (step in the mitochondrial pathway, overview); Chlamydomonas reinhardtii [Atteia 2006]
- CoA + pyruvate <=> acetyl-CoA + formate; Escherichia coli, Staphylococcus aureus, Staphylococcus aureus NCCP10862, Staphylococcus aureus KACC10768 [Crain 2014, Hanzevacki 2019a, Hanzevacki 2019b, Kim 2019, Byer 2018]
- pyruvate + CoA -> acetyl-CoA + formate; Clostridium sp., Streptococcus sanguinis, Streptococcus salivarius, Clostridium pasteurianum, Streptococcus sanguinis DSM 20066, Streptococcus mutans, Escherichia coli, Lactococcus lactis, Enterococcus faecalis, Lactobacillus delbrueckii subsp. bulgaricus, Clostridium butyricum, Streptococcus mutans JC2, Streptococcus equinus [Weidner 1996, Conradt 1984, Takahashi 1982, Ulissi-DeMario 1991, Knappe 1993, Kaiser 1994, Broderick 1997, Becker 1999, Asanuma 2000, Zhang 2001, Asanuma 2002, Lehtioe 2002]
- pyruvate + CoA -> acetyl-CoA + formate (catabolic function, leading to production of ATP); Escherichia coli, Enterococcus faecalis, Streptococcus mutans [Weidner 1996, Wood 1972]
- pyruvate + CoA -> acetyl-CoA + formate (key enzyme of the glucose fermentation route in anaerobically growing cells); Escherichia coli [Kulzer 1998, Conradt 1984, Wagner 1992, Himo 1998, Becker 2002]
- pyruvate + CoA -> acetyl-CoA + formate (required for synthesis of C1 units in anabolism); Clostridium pasteurianum, Clostridium butyricum, Clostridium kluyveri, Clostridium pasteurianum DSM 525, Clostridium butyricum DSM 552 [Weidner 1996, Wood 1972]
- pyruvate + CoA <=> acetyl-CoA + formate; Clostridium sp., Enterococcus faecalis, Salmonella enterica subsp. enterica serovar Typhimurium, Haemophilus influenzae, Escherichia coli, Tequatrovirus T4, Yersinia pestis, Vibrio cholerae serotype O1, Pasteurella multocida [Thauer 1972, Knappe 1975, Wagner 2001, Melchiorsen 2002]
- pyruvate + CoA <=> acetyl-CoA + formate (acetyl-CoA for ATP synthesis in catabolism); Escherichia coli [Thauer 1972]
- pyruvate + CoA <=> acetyl-CoA + formate (catabolic function, leading to production of ATP); Escherichia coli, Enterococcus faecalis [Thauer 1972]
- pyruvate + CoA <=> acetyl-CoA + formate (central reaction in the anaerobic metabolism); Escherichia coli [Knappe 1975]
- pyruvate + CoA <=> acetyl-CoA + formate (key enzyme of the glucose fermentation route in anaerobically growing cells); Escherichia coli [R๖del 1988]
- pyruvate + CoA <=> acetyl-CoA + formate (key role in the metabolism); Escherichia coli [Knappe 1974]
- pyruvate + CoA <=> acetyl-CoA + formate (main enzyme competing for pyruvate under anaerobic conditions); Lactococcus lactis [Melchiorsen 2002]
- pyruvate + CoA <=> acetyl-CoA + formate (physiological function is both anabolic and catabolic); Clostridium butyricum [Thauer 1972]
- pyruvate + CoA <=> acetyl-CoA + formate (required for synthesis of C1 units in anabolism); Clostridium butyricum, Clostridium kluyveri, Clostridium beijerinckii [Thauer 1972]
- pyruvate + CoA <=> formate + acetyl-CoA; Streptococcus pneumoniae D39 [Yesilkaya 2009]
- pyruvate + CoA <=> formate + acetyl-CoA (mixed-acid fermentation, necessary for growth in xylose minimal medium under anaerobic conditions); Escherichia coli [Hasona 2004]
- pyruvate + CoA => acetyl-CoA + formate (acetyl-CoA for ATP synthesis in catabolism); Escherichia coli [Thauer 1972]
- pyruvate + CoA => acetyl-CoA + formate (catabolic function, leading to production of ATP); Escherichia coli, Enterococcus faecalis, Veillonella parvula [Thauer 1972]

Substrates and products:
- formate channel FocA interacts with inactive PflB in vitro, analysis by mixing equal amounts of purified Strep-tagged FocA and purified His-tagged PflB, cross-links between FocA and PflBare identified, detailed overview; Escherichia coli [Doberenz 2014]
- not essential for nitrate respiration; Escherichia coli [Kaiser 1994]
- phosphate cannot substitute for CoA; Clostridium butyricum, Clostridium kluyveri, Clostridium beijerinckii [Thauer 1972]
- pyruvate formate lyase (PFL) is characterized as an enzyme functional at anaerobic conditions, since the radical in the enzyme's active form is sensitive to oxygen; Escherichia coli [Zhang 2015b]
- the enzyme is a glycyl radical enzyme, changes in the active site indicate that the actual substrate of PFL2 is bigger than a glycerol molecule, but sequence and structural homology suggest that PFL2 may be a dehydratase; Archaeoglobus fulgidus [Lehtioe 2006]
- 2-oxobutyrate + CoA <=> propionyl-CoA + formate; Clostridium butyricum, Clostridium kluyveri, Clostridium beijerinckii [Thauer 1972]
- acetyl-CoA + formate <=> pyruvate + CoA; Escherichia coli, Clostridium butyricum, Clostridium kluyveri, Clostridium beijerinckii [R๖del 1988, Thauer 1972, Knappe 1975, Wagner 2001, Becker 2002, Melchiorsen 2002]
- CoA + pyruvate -> acetyl-CoA + formate; Streptococcus thermophilus, Streptococcus thermophilus LMG18311, Shewanella oneidensis, Shewanella oneidensis MR-1 / ATCC 700550, Chlamydomonas reinhardtii [Derzelle 2005, Meshulam-Simon 2007, Atteia 2006]
- CoA + pyruvate -> acetyl-CoA + formate (anaerobic metabolism and potential ethanol-producing pathways in Chlamydomonas reinhardtii analyzed); Chlamydomonas reinhardtii [Hemschemeier 2008]
- CoA + pyruvate -> acetyl-CoA + formate (mechanism to truncate an arginine-bound carboxylate motif, substrate mechanism of pyruvate formate-lyase used as a case study); Escherichia coli [Condic-Jurkic 2008]
- CoA + pyruvate -> acetyl-CoA + formate (the reaction involves Cys418 and Cys419); Escherichia coli [Lucas 2005]
- pyruvate + CoA -> acetyl-CoA + formate; Streptococcus mutans, Clostridium pasteurianum DSM 525, Escherichia coli, Enterococcus faecalis, Clostridium butyricum [Weidner 1996, Kulzer 1998, Conradt 1984, Wood 1972, Wagner 1992]
- pyruvate + CoA <=> acetyl-CoA + formate; Escherichia coli, Enterococcus faecalis, Clostridium butyricum, Clostridium kluyveri, Clostridium sp., Streptococcus sanguinis, Clostridium pasteurianum, Clostridium butyricum DSM 552, Streptococcus sanguinis DSM 20066, Clostridium beijerinckii, Lactococcus lactis, Streptococcus equinus [Weidner 1996, R๖del 1988, Thauer 1972, Knappe 1974, Knappe 1975, Himo 1998, Becker 1999, Asanuma 2000, Asanuma 2002, Becker 2002, Melchiorsen 2002]
- pyruvate + CoA <=> acetyl-CoA + formate (no report on the reverse reaction); Enterococcus faecalis [Thauer 1972]
- pyruvate + CoA <=> acetyl-CoA + formate (reverse reaction with only 0.1% velocity of the forward reaction); Escherichia coli [Thauer 1972]
- pyruvate + CoA => acetyl-CoA + formate; Veillonella parvula [Thauer 1972]
- pyruvate + CoA => acetyl-CoA + formate (no report on the reverse reaction); Enterococcus faecalis [Thauer 1972]
- pyruvate + CoA => acetyl-CoA + formate (reverse reaction with only 0.1% velocity of the forward reaction); Escherichia coli [Thauer 1972]
- pyruvate + dephospho-CoA <=> dephospho-acetyl-CoA + formate; Clostridium butyricum, Clostridium kluyveri, Clostridium beijerinckii [Thauer 1972]
- pyruvate + dithiothreitol -> S-acetyl-dithiothreitol + formate; Escherichia coli [Knappe 1974]
- pyruvate + formate <=> formate + pyruvate (carboxyl group exchange reaction); Escherichia coli, Enterococcus faecalis, Veillonella parvula, Clostridium butyricum, Clostridium kluyveri, Clostridium beijerinckii [Thauer 1972, Knappe 1975]
- pyruvate + phosphate => acetylphosphate + formate; Veillonella parvula [Thauer 1972]

Cofactors:
- [4Fe-4S]-center (the [4Fe-4S] cluster of enzyme PFL-AE is coordinated by the cysteines of a conserved CX3CX2C motif, with the fourth unique iron coordinated by S-adenosyl-L-methionine. PFL-AE contains six cysteine residues (Cys12, Cys29, Cys33, Cys36, Cys94, Cys102) and only Cys29, Cys33, and Cys36 are involved in coordinating the iron sulfur cluster); Escherichia coli [Crain 2014]
- acetyl-CoA; Escherichia coli, Thermoanaerobacterium saccharolyticum, Enterococcus faecalis [Crain 2013, Zhou 2015, Doi 2014, Doberenz 2014]
- S-adenosyl-L-methionine; Escherichia coli [Crain 2014]

Metals and ions:
- Mg2+; Escherichia coli [Yang 2007]
- Mg2+ (stimulates pyruvate cleavage about 2fold); Clostridium butyricum, Clostridium kluyveri, Clostridium beijerinckii [Thauer 1972]

Activators (+):
- conversion into the active form is carried out by an activating system containing a flavodoxin system and an activating enzyme (pyruvate format lyase-activase, EC 1.97.1.4); Streptococcus mutans [Takahashi-Abbe 2003]
- Ferredoxin; Escherichia coli, Clostridium butyricum [Thauer 1972, Wood 1972, Takahashi 1982]
- Ferredoxin (methylviologen can replace ferredoxin); Streptococcus mutans [Takahashi 1982]
- Ferredoxin (reactivation of inactive enzyme requires reduced ferredoxin, Fe2+-dithiol or Co2+-mercaptoethanol complexes can substitute for ferredoxin); Clostridium butyricum, Clostridium kluyveri, Clostridium beijerinckii [Thauer 1972]
- NADPH (more effective for activation than NADPH, 0.02 mM NADPH activates over 80% inactive enzyme in cell-free extracts); Streptococcus mutans [Takahashi-Abbe 2003]
- oxamate; Escherichia coli, Streptococcus mutans [Takahashi 1982]
- oxamate (obligatory component of the activation reaction); Escherichia coli [Knappe 1975, Lehtioe 2002]
- pyruvate (obligatory component of the activation reaction); Escherichia coli [Knappe 1975, Lehtioe 2002]
- pyruvate formate lyase activating enzyme (activates the enzyme by forming a glycine radical, cf. EC 1.97.1.4); Escherichia coli [Zhang 2015b]
- pyruvate formate-lyase activating enzyme (PFL-AE, EC 1.97.1.4, is a radical S-adenosyl-L-methionine enzyme that utilizes an iron-sulfur cluster and S-adenosyl-L-methionine to activate pyruvate formate lyase (PFL) via pro-S hydrogen abstraction from Gly734. Usage of an S-adenosyl-L-methionine binding assay to accurately determine the equilibrium constants for S-adenosyl-L-methionine binding to enzyme PFL-AE alone and in complex with substrate PFL, activation of PFL in the presence of its substrate pyruvate or the analogue oxamate results in stoichiometric conversion of the [4Fe-4S]1+ cluster to the glycyl radical on PFL. 3.7fold less activation is achieved in the absence of these small molecules, demonstrating that pyruvate or oxamate are required for optimal activation. For the assay, the enzyme PFL-AE is attached to a CM5 sensor chip using standard thiol coupling procedures. PFL activation studies, binding kinetics, overview); Escherichia coli [Crain 2014]
- pyruvate formate-lyase activating enzyme (PFL-AE, EC 1.97.1.4, pyruvate formate-lyase is a glycyl radical enzyme activated by a radical AdoMet-activating enzyme PFL-AE, that exists largely in complex with enzyme PFL and S-adenosyl-L-methionine, all fully bound. Activation of pyruvate formate-lyase by pyruvate formate-lyase activating enzyme involves formation of a specific glycyl radical on pyruvate formate-lyase by the pyruvate formate-lyase activating enzyme in a reaction requiring S-adenosyl-L-methionine. Activation of PFL in the presence of its substrate pyruvate or the analogue oxamate results in stoichiometric conversion of the [4Fe-4S]1+ cluster to the glycyl radical on PF, 3.7fold less activation is achieved in the absence of these small molecules, demonstrating that pyruvate or oxamate are required for optimal activation. The [4Fe-4S] cluster of PFL-AE is coordinated by the cysteines of a conserved CX3CX2C motif, with the fourth unique iron coordinated by S-adenosyl-L-methionine. PFL-AE cycles between two different oxidation states during hydrogen abstraction, [4Fe-4S]2+/1+, with the [4Fe-4S]1+ being the state capable of reductive cleavage of AdoMet to generate the glycyl radical); Escherichia coli [Crain 2013]
- pyruvate formate-lyase activating enzyme (PflA, the enzyme is required to convert pyruvate formate-lyase, PflB, from its inactive to its active, glycyl-radical-containing species); Escherichia coli [Doberenz 2014]
- pyruvate formate-lyase activating enzyme (converts the enzyme to its catalytically active state by generating a stable glycyl radical in the active site at G734); Escherichia coli [Byer 2018]
- reduced ferredoxin (reduced flavodoxin is te better cofactor); Escherichia coli [Zhang 2015a]
- reduced flavodoxin (a better electron donor than reduced ferredoxin); Escherichia coli [Zhang 2015a]
- S-adenosylmethionine; Escherichia coli, Streptococcus mutans, Clostridium butyricum [Conradt 1984, Wood 1972, Takahashi 1982, Broderick 1997]
- S-adenosylmethionine (obligatory component of the activation reaction); Escherichia coli, Clostridium butyricum, Clostridium kluyveri, Clostridium beijerinckii [Thauer 1972, Knappe 1975, Lehtioe 2002]
- Y06I (autonomous glycyl radical cofactor, reconstituting the catalytic center of oxygen-fragmented enzyme); Tequatrovirus T4 [Wagner 2001]
- YfiD; Salmonella enterica subsp. enterica serovar Typhimurium, Haemophilus influenzae, Yersinia pestis, Vibrio cholerae serotype O1, Pasteurella multocida, Escherichia coli [Wagner 2001]
- YfiD (autonomous glycyl radical cofactor, reconstituting the catalytic center of oxygen-fragmented enzyme); Escherichia coli [Wagner 2001]

References:
[Weidner 1996] Weidner, G.; Sawers, G. Molecular characterization of the genes encoding pyruvate formate-lyase and its activating enzyme of Clostridium pasteurianum (1996), J. Bacteriol., 178, 2440-2444.
[Kulzer 1998] Kulzer, R.; Pils, T.; Kappl, R.; Huttermann, J.; Knappe, J. Reconstitution and characterization of the polynuclear iron-sulfur cluster in pyruvate formate-lyase-activating enzyme. Molecular properties of the holoenzyme form (1998), J. Biol. Chem., 273, 4897-4903.
[Conradt 1984] Conradt, H.; Hohmann-Berger, M.; Hohmann, H.P.; Blaschkowski, H.P.; Knappe, J. Pyruvate formate-lyase (inactive form) and pyruvate formate-lyase activating enzyme of Escherichia coli: isolation and structural properties (1984), Arch. Biochem. Biophys., 228, 133-142.
[R๖del 1988] R๖del, W.; Plaga, W.; Frank, W.; Knappe, J. Primary structures of Escherichia coli pyruvate formate-lyase and pyruvate-formate-lyase-activating enzyme deduced from the DNA nucleotide sequences (1988), Eur. J. Biochem., 177, 153-158.
[Thauer 1972] Thauer, R.K.; Kirchniawy, F.H.; Jungermann, K.A. Properties and function of the pyruvate-formate-lyase reaction in clostridiae (1972), Eur. J. Biochem., 27, 282-290.
[Wood 1972] Wood, N.P.; Jungermann, K. Inactivation of the pyruvate formate lyase of Clostridium butyricum (1972), FEBS Lett., 27, 49-52.
[Knappe 1974] Knappe, J.; Balschkowski, H.P.; Gröbner, P.; Schmitt, T. Pyruvate formate-lyase of Escherichia coli: the acetyl-enzyme intermediate (1974), Eur. J. Biochem., 50, 253-263.
[Knappe 1975] Knappe, J.; Blaschkowski, H.P. Pyruvate formate-lyase from Escherichia coli and its activation system (1975), Methods Enzymol., 41B, 508-518.
[Takahashi 1982] Takahashi, S.; Abbe, K.; Yamada, T. Purification of pyruvate formate-lyase from Streptococcus mutans and its regulatory properties (1982), J. Bacteriol., 149, 1034-1040.
[Ulissi-DeMario 1991] Ulissi-DeMario, L.; Brush, E.J.; Kozarich, J.W. Mechanism-based inactivation of pyruvate formate-lyase reaction in Clostridiae (1991), J. Am. Chem. Soc., 113, 4341-4342.
[Wagner 1992] Wagner, A.F.V.; Frey, M.; Neugebauer, F.A.; Schäfer, W.; Knappe, J. The free radical in pyruvate formate-lyase is located on glycine-734 (1992), Proc. Natl. Acad. Sci. USA, 89, 996-1000.
[Knappe 1993] Knappe, J.; Elbert, S.; Frey, M.; Wagner, A.F.V. Pyruvate formate-lyase mechanism involving the protein-based glycyl radical (1993), Biochem. Soc. Trans., 21, 731-734.
[Kaiser 1994] Kaiser, M.; Sawers, G. Pyruvate formate-lyase is not essential for nitrate respiration by Escherichia coli (1994), FEMS Microbiol. Lett., 117, 163-168.
[Broderick 1997] Broderick, J.B.; Duderstadt, R.E.; Fernandez, D.C.; Wojtuszewski, K.; Henshaw, T.F.; Johnson, M.K. Pyruvate formate-lyase activating enzyme is an iron-sulfur protein (1997), J. Am. Chem. Soc., 119, 7396-7397.
[Himo 1998] Himo, F.; Eriksson, L.A. Catalytic mechanism of pyruvate formate-lyase (PFL). A theoretical study (1998), J. Am. Chem. Soc., 120, 11449-11455.
[Becker 1999] Becker, A.; Fritz-Wolf, K.; Kabsch, W.; Knappe, J.; Schultz, S.; Wagner, A.F.V. Structure and mechanism of the glycyl radical enzyme pyruvate formate-lyase (1999), Nat. Struct. Biol., 6, 969-975.
[Asanuma 2000] Asanuma, N.; Hino, T. Effects of pH and energy supply on activity and amount of pyruvate formate-lyase in Streptococcus bovis (2000), Appl. Environ. Microbiol., 66, 3773-3777.
[Wagner 2001] Wagner, A.F.V.; Schultz, S.; Bomke, J.; Pils, T.; Lehmann, W.D.; Knappe, J. YfiD of Escherichia coli and Y06I of bacteriophage T4 as autonomous glycyl radical cofactors reconstituting the catalytic center of oxygen-fragmented pyruvate formate-lyase (2001), Biochem. Biophys. Res. Commun., 285, 456-462.
[Zhang 2001] Zhang, W.; Wong, K.K.; Magliozzo, R.S.; Kozarich, J.W. Inactivation of pyruvate formate-lyase by dioxygen: Defining the mechanistic interplay of glycine 734 and cysteine 419 by rapid freeze-quench EPR (2001), Biochemistry, 40, 4123-4130.
[Asanuma 2002] Asanuma, N.; Hino, T. Molecular characterization and expression of pyruvate formate-lyase-activating enzyme in a ruminal bacterium, Streptococcus bovis (2002), Appl. Environ. Microbiol., 68, 3352-3357.
[Becker 2002] Becker, A.; Kabsch, W. X-ray structure of pyruvate formate-lyase in complex with pyruvate and CoA. How the enzyme uses the Cys-418 thiyl radical for pyruvate cleavage (2002), J. Biol. Chem., 277, 40036-40042.
[Lehtioe 2002] Lehtioe, L.; Leppaenen, V.M.; Kozarich, J.W.; Goldman, A. Structure of Escherichia coli pyruvate formate-lyase with pyruvate (2002), Acta Crystallogr. Sect. D, 58, 2209-2212.
[Melchiorsen 2002] Melchiorsen, C.R.; Jokumsen, K.V.; Villadsen, J.; Israelsen, H.; Arnau, J. The level of pyruvate-formate lyase controls the shift from homolactic to mixed-acid product formation in Lactococcus lactis (2002), Appl. Microbiol. Biotechnol., 58, 338-344.
[Hasona 2004] Hasona, A.; Kim, Y.; Healy, F.G.; Ingram, L.O.; Shanmugam, K.T. Pyruvate formate lyase and acetate kinase are essential for anaerobic growth of Escherichia coli on xylose (2004), J. Bacteriol., 186, 7593-7600.
[Plaga 2000] Plaga, W.; Vielhaber, G.; Wallach, J.; Knappe, J. Modification of Cys-418 of pyruvate format-lyase by methacrylic acid, based on its radical mechanism (2000), FEBS Lett., 466, 45-48.
[Gelius-Dietrich 2004] Gelius-Dietrich, G.; Henze, K. Pyruvate formate lyase (PFL) and PFL activating enzyme in the chytrid fungus Neocallimastix frontalis: a free-radical enzyme system conserved across divergent eukaryotic lineages (2004), J. Eukaryot. Microbiol., 51, 456-463.
[De Lucas 2003] De Lucas, M.; Fernandes, P.A.; Eriksson, L.A.; Ramos, M.J. Pyruvate formate lyase: a new perspective (2003), J. Phys. Chem. B, 107, 5751-5757.
[Boxma 2004] Boxma, B.; Voncken, F.; Jannink, S.; van Alen, T.; Akhmanova, A.; van Weelden, S.W.; van Hellemond, J.J.; Ricard, G.; Huynen, M.; Tielens, A.G.; Hackstein, J.H. The anaerobic chytridiomycete fungus Piromyces sp. E2 produces ethanol via pyruvate:formate lyase and an alcohol dehydrogenase E (2004), Mol. Microbiol., 51, 1389-1399.
[Takahashi-Abbe 2003] Takahashi-Abbe, S.; Abe, K.; Takahashi, N. Biochemical and functional properties of a pyruvate formate-lyase (PFL)-activating system in Streptococcus mutans (2003), Oral Microbiol. Immunol., 18, 293-297.
[Derzelle 2005] Derzelle, S.; Bolotin, A.; Mistou, M.Y.; Rul, F. Proteome analysis of Streptococcus thermophilus grown in milk reveals pyruvate formate-lyase as the major upregulated protein (2005), Appl. Environ. Microbiol., 71, 8597-8605.
[Meshulam-Simon 2007] Meshulam-Simon, G.; Behrens, S.; Choo, A.D.; Spormann, A.M. Hydrogen metabolism in Shewanella oneidensis MR-1 (2007), Appl. Environ. Microbiol., 73, 1153-1165.
[Nnyepi 2007] Nnyepi, M.R.; Peng, Y.; Broderick, J.B. Inactivation of E. coli pyruvate formate-lyase: role of AdhE and small molecules (2007), Arch. Biochem. Biophys., 459, 1-9.
[Yang 2007] Yang, D.F.; Wei, Y.T.; Huang, R.B. Computer-aided design of the stability of pyruvate formate-lyase from Escherichia coli by site-directed mutagenesis (2007), Biosci. Biotechnol. Biochem., 71, 746-753.
[Zhu 2007] Zhu, J.; Shalel-Levanon, S.; Bennett, G.; San, K.Y. The YfiD protein contributes to the pyruvate formate-lyase flux in an Escherichia coli arcA mutant strain (2007), Biotechnol. Bioeng., 97, 138-143.
[Sparling 2006] Sparling, R.; Islam, R.; Cicek, N.; Carere, C.; Chow, H.; Levin, D.B. Formate synthesis by Clostridium thermocellum during anaerobic fermentation (2006), Can. J. Microbiol., 52, 681-688.
[Lucas 2005] Lucas, M.d.e.F.; Ramos, M.J. Theoretical study of the suicide inhibition mechanism of the enzyme pyruvate formate lyase by methacrylate (2005), J. Am. Chem. Soc., 127, 6902-6909.
[Atteia 2006] Atteia, A.; van Lis, R.; Gelius-Dietrich, G.; Adrait, A.; Garin, J.; Joyard, J.; Rolland, N.; Martin, W. Pyruvate formate-lyase and a novel route of eukaryotic ATP synthesis in Chlamydomonas mitochondria (2006), J. Biol. Chem., 281, 9909-9918.
[Lehtioe 2006] Lehtioe, L.; Grossmann, J.G.; Kokona, B.; Fairman, R.; Goldman, A. Crystal structure of a glycyl radical enzyme from Archaeoglobus fulgidus (2006), J. Mol. Biol., 357, 221-235.
[Hemschemeier 2008] Hemschemeier, A.; Jacobs, J.; Happe, T. Biochemical and physiological characterization of the pyruvate formate-lyase Pfl1 of Chlamydomonas reinhardtii, a typically bacterial enzyme in a eukaryotic alga (2008), Eukaryot. Cell, 7, 518-526.
[Condic-Jurkic 2008] Condic-Jurkic, K.; Perchyonok, V.T.; Zipse, H.; Smith, D.M. On the modeling of arginine-bound carboxylates: A case study with Pyruvate Formate-Lyase (2008), J. Comput. Chem., 29, 2425-2433.
[Wang 2010] Wang, Q.; Ou, M.S.; Kim, Y.; Ingram, L.O.; Shanmugam, K.T. Metabolic Flux Control at the Pyruvate Node in an Anaerobic Escherichia coli with Active Pyruvate Dehydrogenase (2010), Appl. Environ. Microbiol., 76, 2107-2114.
[Yesilkaya 2009] Yesilkaya, H.; Spissu, F.; Carvalho, S.M.; Terra, V.S.; Homer, K.A.; Benisty, R.; Porat, N.; Neves, A.R.; Andrew, P.W. Pyruvate formate lyase is required for pneumococcal fermentative metabolism and virulence (2009), Infect. Immun., 77, 5418-5427.
[Utrilla 2009] Utrilla, J.; Gosset, G.; Martinez, A. ATP limitation in a pyruvate formate lyase mutant of Escherichia coli MG1655 increases glycolytic flux to D-lactate (2009), J. Ind. Microbiol. Biotechnol., 36, 1057-1062.
[Leibig 2011] Leibig, M.; Liebeke, M.; Mader, D.; Lalk, M.; Peschel, A.; Goetz, F. Pyruvate formate lyase acts as a formate supplier for metabolic processes during anaerobiosis in Staphylococcus aureus (2011), J. Bacteriol., 193, 952-962.
[Crain 2013] Crain, A.V.; Broderick, J.B. Pyruvate formate-lyase and its activation by pyruvate formate-lyase activating enzyme (2013), J. Biol. Chem., 289, 5723-5729.
[Zhou 2015] Zhou, J.; Olson, D.; Lanahan, A.; Tian, L.; Murphy, S.; Lo, J.; Lynd, L. Physiological roles of pyruvate ferredoxin oxidoreductase and pyruvate formate-lyase in Thermoanaerobacterium saccharolyticum JW/SL-YS485 (2015), Biotechnol. Biofuels, 8, 138.
[Zhang 2015a] Zhang, Y.; Dai, Z.; Krivoruchko, A.; Chen, Y.; Siewers, V.; Nielsen, J. Functional pyruvate formate lyase pathway expressed with two different electron donors in Saccharomyces cerevisiae at aerobic growth (2015), FEMS Yeast Res., 15, fov024.
[Khelifi 2014] Khelifi, N.; Amin Ali, O.; Roche, P.; Grossi, V.; Brochier-Armanet, C.; Valette, O.; Ollivier, B.; Dolla, A.; Hirschler-Rea, A. Anaerobic oxidation of long-chain n-alkanes by the hyperthermophilic sulfate-reducing archaeon, Archaeoglobus fulgidus (2014), ISME J., 8, 2153-2166.
[Doi 2014] Doi, Y.; Ikegami, Y. Pyruvate formate-lyase is essential for fumarate-independent anaerobic glycerol utilization in the Enterococcus faecalis strain W11 (2014), J. Bacteriol., 196, 2472-2480.
[Doberenz 2014] Doberenz, C.; Zorn, M.; Falke, D.; Nannemann, D.; Hunger, D.; Beyer, L.; Ihling, C.H.; Meiler, J.; Sinz, A.; Sawers, R.G. Pyruvate formate-lyase interacts directly with the formate channel FocA to regulate formate translocation (2014), J. Mol. Biol., 426, 2827-2839.
[Zhang 2015b] Zhang, Y.; Dai, Z.; Krivoruchko, A.; Chen, Y.; Siewers, V.; Nielsen, J. Functional pyruvate formate lyase pathway expressed with two different electron donors in Saccharomyces cerevisiae at aerobic growth (2015), FEMS Yeast Res., 15, fov024 .
[Crain 2014] Crain, A.; Broderick, J. Pyruvate formate-lyase and its activation by pyruvate formate-lyase activating enzyme (2014), J. Biol. Chem., 289, 5723-5729 .
[Al-Bayati 2017] Al-Bayati, F.A.; Kahya, H.F.; Damianou, A.; Shafeeq, S.; Kuipers, O.P.; Andrew, P.W.; Yesilkaya, H. Pneumococcal galactose catabolism is controlled by multiple regulators acting on pyruvate formate lyase (2017), Sci. Rep., 7, 43587 .
[Zelcbuch 2016] Zelcbuch, L.; Lindner, S.N.; Zegman, Y.; Vainberg Slutskin, I.; Antonovsky, N.; Gleizer, S.; Milo, R.; Bar-Even, A. Pyruvate formate-lyase enables efficient growth of Escherichia coli on acetate and formate (2016), Biochemistry, 55, 2423-2426 .
[Hanzevacki 2019a] Hanzevacki, M.; Condic-Jurkic, K.; Banhatti, R.D.; Smith, A.S.; Smith, D.M. The influence of chemical change on protein dynamics a case study with pyruvate formate-lyase (2019), Chemistry, 25, 8741-8753 .
[Hanzevacki 2019b] Hanzevacki, M.; Banhatti, R.D.; Condic-Jurkic, K.; Smith, A.S.; Smith, D.M. Exploring reactive conformations of coenzyme A during binding and unbinding to pyruvate formate-lyase (2019), J. Phys. Chem. A, 123, 9345-9356 .
[Kim 2019] Kim, S.; Lee, J.; Lee, S.; Ha, J.; Lee, J.; Choi, Y.; Oh, H.; Yoon, Y.; Choi, K. Invasion of intestinal cells by Staphylococcus aureus is mediated by pyruvate formate lyase (Pfl) protein (2019), J. Pure Appl. Microbiol., 13, 647-652 .
[Byer 2018] Byer, A.S.; McDaniel, E.C.; Impano, S.; Broderick, W.E.; Broderick, J.B. Mechanistic studies of radical SAM enzymes pyruvate formate-lyase activating enzyme and lysine 2,3-aminomutase case studies (2018), Methods Enzymol., 606, 269-318 .